Caption: Key pathway involved in MODY diabetes. The pathway components highlighted in red illustrate that the basic network structure is of type 1.c, with a subnet of type 1.c embedded in a larger network of the same type. The disease type that results from haploinsufficiency of each gene is shown in parentheses.
Paper: The role of noise and positive feedback in the onset of autosomal dominant diseases. William J Bosl, et al. BMC Syst Biol. 2010;4:93-93. PMC2902440, F7
Pathway figure: Key pathway involved in MODY diabetes
